MNXR153753: 10-methyl-undecanoyl-ACP malonyl-acyl-carrier-protein C-acyltransferase decarboxylating

Reaction: 10-methyl-undecanoyl-ACP + carboxyacetyl-[acyl-carrier protein] = 12-methyl-3-oxo-tridecanoyl-ACP + CO2 + acyl carrier protein
Not balanced or not checked.
Compounds:
- 10-methyl-undecanoyl-ACP (MNXM1091492; biggM:10muACP)
- carboxyacetyl-[acyl-carrier protein] (MNXM731937; chebi:17330), C3H3O3S*, charge 0, SMILES [*]SC(=O)CC(=O)O
- 12-methyl-3-oxo-tridecanoyl-ACP (MNXM1091592; biggM:12m3otACP)
- CO2 (MNXM13; chebi:16526), CO2, charge 0, SMILES O=C=O
- acyl carrier protein (named as in the source reaction)

The same reaction in each source database:
- BiGG 10MUAM (10-methyl-undecanoyl-ACP malonyl-acyl-carrier-protein C-acyltransferase decarboxylating): Acyl carrier protein + CO2 CO2 + 12-methyl-3-oxo-tridecanoyl-ACP = H+ + Malonyl-[acyl-carrier protein] + 10-methyl-undecanoyl-ACP
